Regulated entity: SRPK1
Type: protein
Organism: Homo sapiens
Identifier: Q96SB4
Protein name: SRSF protein kinase 1

Curated causal relations that act on it:
1. LIMK2 (LIM domain kinase 2) up-regulates the activity of SRPK1 by phosphorylation.
  Evidence (PMID 32859889; Homo sapiens): In vitro kinase assays revealed that LIMK2 phosphorylates SRPK1 (Fig. xref ). LIMK2 promotes the metastatic progression of triple-negative breast cancer by activating SRPK1.
2. SRPK1 (SRSF protein kinase 1) up-regulates SRPK1 by phosphorylation at Thr326 (ENPPNKMtQEKLEES), Ser33 (SETQHRGsAPHSESD), Ser309 (RPNKQEEsESPVERP).
  Evidence (PMID 22727668; Homo sapiens): We found that activated akt binds and induces srpk1 autophosphorylation because akt-mediated phosphorylation depends on the kinase activity of srpk1